Organism: Homo sapiens
Category: Metabolite Pathway / Drug Metabolism

Summary
Spirapril (trade name: Renormax) belongs to the class of drugs known as angiotensin-converting enzyme (ACE) inhibitors and is used primarily to lower high blood pressure (hypertension). This drug can also be used in the treatment of congestive heart failure and type II diabetes. Spirapril is a prodrug which, following oral administration, undergoes biotransformation in vivo into its active form spiraprilat via cleavage of its ester group by the liver. Angiotensin-converting enzyme (ACE) is a component of the body's renin–angiotensin–aldosterone system (RAAS) and cleaves inactive angiotensin I into the active vasoconstrictor angiotensin II. ACE (or kininase II) also degrades the potent vasodilator bradykinin. Consequently, ACE inhibitors decrease angiotensin II concentrations and increase bradykinin concentrations resulting in blood vessel dilation and thereby lowering blood pressure.

Reactions and transport
1. Spirapril => Spiraprilat
2. Transport: Spiraprilat => Spiraprilat

Regulation
Inhibition (-): spiraprilat inhibition of ACE; Angiotensin-converting enzyme (ACE); Spiraprilat

Linked pathways
spiraprilat inhibition of ACE

Proteins
Angiotensin-converting enzyme (ACE, P12821)

Metabolites
Spirapril; Spiraprilat

References
PMID 10499560, PMID 1649623, PMID 10769174, PMID 10969042

Pathway: Spirapril Metabolism Pathway (SMP0000598, PW000574)